A drug group

[Class]
  Blood modifier agent
  DG01950  Antithrombotic agent
  DG01708  Coumarin anticoagulant
  DG01760  Warfarin and analog

This drug group is Tecarfarin.
KEGG drug group DG01390

[Members]
  D09676  Tecarfarin (USAN/INN)
  D09677  Tecarfarin sodium (USAN)
